Relations of Homo sapiens HTN1 in Comparative Toxicogenomics Database, through Pathway Commons

HTN1 is affected by Mercury [PMID 16823088]; aflatoxin B1 [PMID 27153756]; paracetamol [PMID 26690555]; valproic acid [PMID 29154799].